SoxR regulon
Agrobacterium tumefaciens str. C58 (Cereon), RegPrecise 3

Biological process: Superoxide stress response
Effector: Paraquat
Regulator family: MerR
Regulator locus tag: Atu3915
Regulog: SoxR - Rhizobiales
Regulator type: Transcription factor
Regulation mode: activator (repressor)
Size: 6 genes in 4 operons
Method: comparative genomics reconstruction; positions are relative to the first gene's start codon

Regulated operons:
Operon soxR
  Site: ACCTCAACTATAGTTGAGGA at -91 (score 6.1)
  soxR (Atu3915): Redox-sensitive transcriptional activator, MerR family
Operon sodB-fdxA-PF01613
  Site: ACCTCAACCGTGATTGAGGT at -96 (score 5.8)
  sodB (Atu4583): Superoxide dismutase( EC:1.15.1.1 )
  fdxA (Atu4582): 4Fe-4S ferredoxin, iron-sulfur binding
  PF01613 (Atu4581): Putative flavin reductase
Operon PF07690
  Site: ACCTCAACTATGGTTGAGGA at -56 (score 6)
  PF07690 (Atu2361): Permease of the major facilitator superfamily
Operon PF07690
  Site: ACCTCAATGGCGCTTGAGGT at -78 (score 5.3)
  PF07690 (Atu0942): Permease of the major facilitator superfamily
